MNXR141731: aldehyde dehydrogenase (NAD(+))

Reaction: NADH + p-Nitrocinnamate = p-Nitrocinnamaldehyde + NAD(+) + H2O
Not balanced or not checked.
Compounds:
- NADH (MNXM10; chebi:57945), C21H27N7O14P2, charge -2, SMILES NC(=O)C1=CN([C@@H]2O[C@H](COP(=O)([O-])OP(=O)([O-])OC[C@H]3O[C@@H](N4C=NC5=C4N=CN=C5N)[C@H](O)[C@@H]3O)[C@@H](O)[C@H]2O)C=CC1
- p-Nitrocinnamate (MNXM168772; sabiorkM:21009)
- p-Nitrocinnamaldehyde (MNXM723081; sabiorkM:21008), C9H7NO3, charge 0, SMILES O=C/C=C/C1=CC=C([N+](=O)[O-])C=C1
- NAD(+) (MNXM8; chebi:57540), C21H26N7O14P2, charge -1, SMILES NC(=O)C1=CC=C[N+]([C@@H]2O[C@H](COP(=O)([O-])OP(=O)([O-])OC[C@H]3O[C@@H](N4C=NC5=C4N=CN=C5N)[C@H](O)[C@@H]3O)[C@@H](O)[C@H]2O)=C1
- H2O (WATER; mnx:WATER), H2O, charge 0, SMILES [H]O[H]
EC numbers: 1.2.1.3 (aldehyde dehydrogenase (NAD(+)))

The same reaction in each source database:
- SABIO-RK 6963: NAD+ + H2O + p-Nitrocinnamaldehyde = NADH + H+ + p-Nitrocinnamate
